A human gene variant entry

## Variations
  mutations; OmimVar: 602858

## Networks
  Cholesterol biosynthesis (nt06034)

## Diseases
  Smith-Lemli-Opitz syndrome (H00161)

Name of this variant: DHCR7 deficiency
KEGG variant 1717v1, Homo sapiens
Type: Loss of function
Gene: DHCR7  7-dehydrocholesterol reductase

## References
  Wassif CA et al. Mutations in the human sterol delta7-reductase gene at 11q12-13 cause Smith-Lemli-Opitz syndrome. Am J Hum Genet 63:55-62 (1998) PMID:9634533
